# IscR regulon

Organism: Pasteurella multocida subsp. multocida str. Pm70
Source: RegPrecise 3
Regulator type: Transcription factor
Regulation mode: activator (repressor)
Size: 10 genes in 3 operons
Method: comparative genomics reconstruction; positions are relative to the first gene's start codon

Regulated operons:
- nfuA. Site: ATTCTTGACAATCTTACTCAAGTAT at -46 (score 5.8). Genes: nfuA (PM1557): NfuA Fe-S protein maturation.
- iscR-iscS-iscU-iscA-hscB-hscA-fdx. Site: ATAGTTGACTAATTTAGTATGATAT at -69 (score 5.9). Genes: iscR (PM0317): Iron-sulfur cluster regulator IscR; iscS (PM0318): Cysteine desulfurase (EC 2.8.1.7), IscS subfamily; iscU (PM0319): Iron-sulfur cluster assembly scaffold protein IscU; iscA (PM0320): Iron binding protein IscA for iron-sulfur cluster assembly; hscB (PM0321): Chaperone protein HscB; hscA (PM0322): Chaperone protein HscA; fdx (PM0323): ferredoxin, 2Fe-2S type, ISC system.
- erpA-yacL. Site: ATTCTTGAACGAATTAGTCGGTTAT at -65 (score 6.2). Genes: erpA (PM0458): ErpA, essential respiratory protein A / probable iron binding protein from the HesB_IscA_SufA family; yacL (PM0457): Conserved hypothetical protein.

Biological process: Iron-sulfur cluster biogenesis
Effector: Iron-sulfur cluster redox state
Regulator family: Rrf2
Regulator locus tag: PM0317
Regulog: IscR - Pasteurellales
